Reaction catalysed:
- guanosine(15) in tRNA + 7-cyano-7-carbaguanine = 7-cyano-7-carbaguanosine(15) in tRNA + guanine
Rhea reactions: guanosine(15) in tRNA + 7-cyano-7-carbaguanine = 7-cyano-7-carbaguanosine(15) in tRNA + guanine (RHEA:43164)
Cofactors recorded on its proteins: Zn(2+) (35)
Pathways recorded on its proteins:
- tRNA modification; archaeosine-tRNA biosynthesis (35)

Swiss-Prot proteins (35 in 35 organisms):
- Aeropyrum pernix (strain ATCC 700893 / DSM 11879 / JCM 9820 / NBRC 100138 / K1): tgtA (Q9YAC2)
- Archaeoglobus fulgidus (strain ATCC 49558 / DSM 4304 / JCM 9628 / NBRC 100126 / VC-16): tgtA (O29667)
- Haloarcula marismortui (strain ATCC 43049 / DSM 3752 / JCM 8966 / VKM B-1809) (Halobacterium marismortui): tgtA (Q5UXP9)
- Halobacterium salinarum (strain ATCC 700922 / JCM 11081 / NRC-1) (Halobacterium halobium): tgtA (Q9HNT1)
- Haloferax volcanii (strain ATCC 29605 / DSM 3757 / JCM 8879 / NBRC 14742 / NCIMB 2012 / VKM B-1768 / DS2) (Halobacterium volcanii): tgtA (Q9C4M3)
- Korarchaeum cryptofilum (strain OPF8): tgtA (B1L6M8)
- Methanobrevibacter smithii (strain ATCC 35061 / DSM 861 / OCM 144 / PS): tgtA (A5UNI4)
- Methanocaldococcus jannaschii (strain ATCC 43067 / DSM 2661 / JAL-1 / JCM 10045 / NBRC 100440) (Methanococcus jannaschii): tgtA (Q57878)
- Methanococcus aeolicus (strain ATCC BAA-1280 / DSM 17508 / OCM 812 / Nankai-3): tgtA (A6UVD8)
- Methanococcus maripaludis (strain C5 / ATCC BAA-1333): tgtA (A4FYL8)
- Methanococcus maripaludis (strain C6 / ATCC BAA-1332): tgtA (A9A6B5)
- Methanococcus maripaludis (strain C7 / ATCC BAA-1331): tgtA (A6VJR4)
- Methanococcus maripaludis (strain DSM 14266 / JCM 13030 / NBRC 101832 / S2 / LL): tgtA (Q6LZL5)
- Methanococcus vannielii (strain ATCC 35089 / DSM 1224 / JCM 13029 / OCM 148 / SB): tgtA (A6USA4)
- Methanopyrus kandleri (strain AV19 / DSM 6324 / JCM 9639 / NBRC 100938): tgtA (Q8TYV3)
- Methanosarcina acetivorans (strain ATCC 35395 / DSM 2834 / JCM 12185 / C2A): tgtA (Q8THU2)
- Methanosarcina barkeri (strain Fusaro / DSM 804): tgtA (Q46DI6)
- Methanosarcina mazei (strain ATCC BAA-159 / DSM 3647 / Goe1 / Go1 / JCM 11833 / OCM 88) (Methanosarcina frisia): tgtA (Q8PXW5)
- Methanosphaera stadtmanae (strain ATCC 43021 / DSM 3091 / JCM 11832 / MCB-3): tgtA (Q2NGY4)
- Methanospirillum hungatei JF-1 (strain ATCC 27890 / DSM 864 / NBRC 100397 / JF-1): tgtA (Q2FUA5)
- Methanothermobacter thermautotrophicus (strain ATCC 29096 / DSM 1053 / JCM 10044 / NBRC 100330 / Delta H) (Methanobacterium thermoautotrophicum): tgtA (O26278)
- Nanoarchaeum equitans (strain Kin4-M): tgtA (Q74N90)
- Natronomonas pharaonis (strain ATCC 35678 / DSM 2160 / CIP 103997 / JCM 8858 / NBRC 14720 / NCIMB 2260 / Gabara) (Halobacterium pharaonis): tgtA (Q3IR98)
- Picrophilus torridus (strain ATCC 700027 / DSM 9790 / JCM 10055 / NBRC 100828 / KAW 2/3): tgtA (Q6L1W3)
- Pyrobaculum aerophilum (strain ATCC 51768 / DSM 7523 / JCM 9630 / CIP 104966 / NBRC 100827 / IM2): tgtA (Q8ZYH2)
- Pyrococcus abyssi (strain GE5 / Orsay): tgtA (Q9UZN0)
- Pyrococcus furiosus (strain ATCC 43587 / DSM 3638 / JCM 8422 / Vc1): tgtA (Q8TH08)
- Pyrococcus horikoshii (strain ATCC 700860 / DSM 12428 / JCM 9974 / NBRC 100139 / OT-3): tgtA (O58843)
- Saccharolobus solfataricus (strain ATCC 35092 / DSM 1617 / JCM 11322 / P2) (Sulfolobus solfataricus): tgtA (Q980L7)
- Sulfolobus acidocaldarius (strain ATCC 33909 / DSM 639 / JCM 8929 / NBRC 15157 / NCIMB 11770): tgtA (Q4JAY6)
- Sulfurisphaera tokodaii (strain DSM 16993 / JCM 10545 / NBRC 100140 / 7) (Sulfolobus tokodaii): tgtA (Q975U5)
- Thermococcus kodakarensis (strain ATCC BAA-918 / JCM 12380 / KOD1) (Pyrococcus kodakaraensis (strain KOD1)): tgtA (Q5JHC0)
- Thermococcus onnurineus (strain NA1): tgtA (B6YUR8)
- Thermoplasma acidophilum (strain ATCC 25905 / DSM 1728 / JCM 9062 / NBRC 15155 / AMRC-C165): tgtA (Q9HI54)
- Thermoplasma volcanium (strain ATCC 51530 / DSM 4299 / JCM 9571 / NBRC 15438 / GSS1): tgtA (Q977Z3)

This is EC 2.4.2.48, tRNA-guanine(15) transglycosylase.
Other names: transfer ribonucleic acid guanine(15) transglycosylase; tRNA guanine(15) transglycosidase
Class: Transferases (EC 2.-.-.-) > Glycosyltransferases (EC 2.4.-.-) > Pentosyltransferases (EC 2.4.2.-)
Comments:
- Archaeal tRNAs contain the modified nucleoside archaeosine at position 15.
- This archaeal enzyme catalyzes the exchange of guanine at position 15 of tRNA with the base preQ0, which is ultimately modified to form the nucleoside archaeosine (cf. EC 2.6.1.97).
